# Gtp-binding protein of the ras superfamily involved in termination of M-phase
KEGG ortholog K06682
Symbol: TEM1

Pathways
  Cell cycle - yeast (map04111)

Genes in model organisms
  Saccharomyces cerevisiae (budding yeast): TEM1
  Schizosaccharomyces pombe (fission yeast): spg1

References
  Wang Y et al. Exit from exit: resetting the cell cycle through Amn1 inhibition of G protein signaling. Cell 112:697-709 (2003) doi:10.1016/S0092-8674(03)00121-1
  Asakawa K et al. A novel functional domain of Cdc15 kinase is required for its interaction with Tem1 GTPase in Saccharomyces cerevisiae. Genetics 157:1437-50 (2001)
